EC 1.14.14.177: ultra-long-chain fatty acid omega-hydroxylase

Reaction catalysed:
- an omega-methyl-ultra-long-chain fatty acid + reduced [NADPH--hemoprotein reductase] + O2 = an omega-hydroxy-ultra-long-chain fatty acid + oxidized [NADPH--hemoprotein reductase] + H2O + H(+)
Other names: CYP4F22
Comments:
- The enzyme, which is expressed in the epidermis of mammals, catalyzes the omega-hydroxylation of ultra-long-chain fatty acids (C28 to C36).
- The products are incorporated into acylceramides, epidermis-specific ceramide species that are very important for skin barrier formation.
Class: Oxidoreductases (EC 1.-.-.-) > Acting on paired donors, with incorporation or reduction of molecular oxygen. The oxygen incorporated need not be derived from O2 (EC 1.14.-.-) > With reduced flavin or flavoprotein as one donor, and incorporation of one atom of oxygen (EC 1.14.14.-)
Rhea reactions: triacontanoate + reduced [NADPH--hemoprotein reductase] + O2 = omega-hydroxy-triacontanoate + oxidized [NADPH--hemoprotein reductase] + H2O + H(+) (RHEA:50336); an omega-methyl-ultra-long-chain fatty acid + reduced [NADPH--hemoprotein reductase] + O2 = an omega-hydroxy-ultra-long-chain fatty acid + oxidized [NADPH--hemoprotein reductase] + H2O + H(+) (RHEA:63376)
Cofactors recorded on its proteins: heme (1)

Swiss-Prot proteins (1 in 1 organisms):
- Homo sapiens (Human): CYP4F22 (Q6NT55)
